Organism: Pseudomonas aeruginosa PAO1
Location: Unknown
General function: cellular response to DNA damage stimulus, autolysis

## Gene Ontology
Process: cellular response to DNA damage stimulus; autolysis

Protein: hypothetical protein (PA0911)